MNXR123389: reaction in the MetaNetX namespace

Reaction: alpha-D-glucosamine 1-phosphate + a phosphorylated phosphoglucosamine mutase = a phosphoglucosamine mutase + glucosamine 1,6-diphosphate
Mass and charge balanced.
Compounds:
- alpha-D-glucosamine 1-phosphate (MNXM1364052; chebi:58516), C6H13NO8P, charge -1, SMILES [NH3+][C@H]1[C@@H](OP(=O)([O-])[O-])O[C@H](CO)[C@@H](O)[C@@H]1O
- a phosphorylated phosphoglucosamine mutase (MNXM148003; metacycM:Phosphorylated-Phosphoglucosamine-Mutase), C3H4NO5P*2, charge -2, SMILES [*]N[C@@H](COP(=O)([O-])[O-])C([*])=O
- a phosphoglucosamine mutase (MNXM148001; metacycM:Phosphoglucosamine-Mutase), C3H5NO2*2, charge 0, SMILES [*]N[C@@H](CO)C([*])=O
- glucosamine 1,6-diphosphate (MNXM55168; metacycM:CPD0-1096), C6H12NO11P2, charge -3, SMILES [NH3+][C@H]1[C@H](OP(=O)([O-])[O-])O[C@H](COP(=O)([O-])[O-])[C@@H](O)[C@@H]1O

The same reaction in each source database:
- MetaCyc RXN0-7139: glucosamine 1,6-diphosphate + a phosphoglucosamine mutase = alpha-D-glucosamine 1-phosphate + a phosphorylated phosphoglucosamine mutase
